A biotransformation pathway from the EAWAG-BBD package
Nitroaromatic compounds are recognized as environmentally hazardous and widely used for the industrial production of dyes, pesticides, plasticizers, explosives and solvents. Both oxidative and reductive mechanisms for degradation of nitrophenol compounds have been reported. A Moraxella sp. utilizes 4-nitrophenol as a sole source of carbon and nitrogen via an initial monooxygenase-catalyzed elimination of nitrite (Spain, J.C.; Gibson, D.T., 1991. Pathway for degradation of p-nitrophenol in a Moraxella sp. Applied and Environmental Microbiology. 57: 812-819; S. Nishino, personal communication, 2003). Similar monooxygenase reactions in Arthrobacter sp. strain JS443 and Arthrobacter protophormiae RKJ100 remove nitrite from 4-nitrophenol or 4-nitrocatechol in preparation for ring cleavage ([http://www.ncbi.nlm.nih.gov/pubmed/8085840|Jain et al., 1994]; [http://www.ncbi.nlm.nih.gov/pubmed/10772893|Chauhan et al., 2000]). Pseudomonas putida B2 and Alcaligenes sp. NyZ215 also employ a monooxygenase for the removal of nitrite from 2-nitrophenol to produce the ring cleavage substrate, catechol ([http://www.ncbi.nlm.nih.gov/pubmed/3752997|Zeyer et al., 1986] and [http://www.ncbi.nlm.nih.gov/pubmed/17616586|Xiao et al., 2007]). Under aneraobic conditions, Ralstonia eutropha JMP 134 and Pseudomonas putida B2 initially reduce the nitro group of 3-nitrophenol to form the hydroxylamino derivative. A mutase reaction, similar to the acid-catalyzed Bamberger rearrangement, converts 3-hydroxyaminophenol to aminohydroquinone ([http://www.ncbi.nlm.nih.gov/pubmed/10049374|Schenzle et al., 1999]) or 4-aminocatechol ([http://www.ncbi.nlm.nih.gov/pubmed/10831408|Zhao et al., 2000]). [http://www.ncbi.nlm.nih.gov/pubmed/8085840|Meulenberg et al. (1996)] reported the formation of 1,2,4-benzenetriol, which is proposed to form via a monooxygenase-type oxidation and elimination of ammonia. Resorcinol is used in the manufacture of adhesives and dyes and as an ingredient in pharmaceutical preparations for the topical treatment of skin conditions. Phenol 2-monooxygenase hydroxylates resorcinol by reducing flavin with molecular oxygen.

Transformation steps:
1. Resorcinol (C1=CC(=CC(=C1)O)O) => 1,2,4-Benzenetriol (C1=C(C=C(C(=C1)O)O)O); rule bt0064-3707 SMIRKS [H:10][#8:9]-[c:4]1[c;R1:5][c;R1:6][c:1]([H])[c;R1:7][c;R1:8]1>>[H:10][#8:9]-[c:4]1[c;R1:5][c;R1:6][c:1](-[#8])[c;R1:7][c;R1:8]1
2. 2-Nitrophenol (C1=CC(=C(C=C1)O)[N+](=O)[O-]) => Catechol (C1=CC(=C(C=C1)O)O); rule bt0383-3210 SMIRKS [#8:11]([H])-[c:10]1[c:9][c:8][c:7][c:6][c:1]1-[#7+](-[#8-])=O>>[#8]([H])-[c:1]1[c:6][c:7][c:8][c:9][c:10]1-[#8:11]([H])
3. 3-Nitrophenol (C1=CC(=CC(=C1)[N+](=O)[O-])O) => 3-Hydroxyaminophenol (C1=CC(=CC(=C1)NO)O); rule bt0078-232 SMIRKS [#8-]-[#7+:1](=[O:4])-[c:2]1[c:5][c:6][c:7][c:8][c:9]1>>[H][#8:4]-[#7:1]-[c:2]1[c:5][c:6][c:7][c:8][c:9]1
4. p-Nitrophenol (C1=C(C=CC(=C1)O)[N+](=O)[O-]) => 4-Nitrocatechol (C1=C(C=C(C(=C1)O)O)[N+](=O)[O-]); rule bt0014-4215 SMIRKS [H][c:1]1[c:8][#6,#7;a:7][c:6][c:5][c:4]1-[#8;!$([O;H1]c1cccc([O;H1])c1):9][H]>>[#8:9]([H])-[c:4]1[c:5][c:6][#6,#7;a:7][c:8][c:1]1-[#8]([H])
5. p-Nitrophenol (C1=C(C=CC(=C1)O)[N+](=O)[O-]) => p-Benzoquinone (C1=CC(=O)C=CC1=O)
6. 1,2,4-Benzenetriol (C1=C(C=C(C(=C1)O)O)O) => 2-Hydroxy-1,4-benzoquinone (C1=CC(=O)C(=CC1=O)O)
7. 1,2,4-Benzenetriol (C1=C(C=C(C(=C1)O)O)O) => Maleylacetate (C(=C/C(=O)[O-])/C(=O)CC(=O)[O-])
8. 3-Hydroxyaminophenol (C1=CC(=CC(=C1)NO)O) => 4-Aminocatechol (C1=C(C=C(C(=C1)O)O)N); rule bt0037-3717 SMIRKS [#8]([H])-[#7:1]([H])-[c:5]1[c:6][c:7][c:4]([H])[c:8][c:9]1>>[#7:1]([H])([H])-[c:5]1[c:6][c:7][c:4](-[#8]([H]))[c:8][c:9]1
9. 3-Hydroxyaminophenol (C1=CC(=CC(=C1)NO)O) => Aminohydroquinone (C1=C(C=C(C(=C1)O)N)O); rule bt0037-3718 SMIRKS [H:9][#8:4]-[#7:3]([H:10])-[c:1]1[c:5][c:6][c:7][c:8][c:2]1[H:11]>>[H:9][#8:4]-[c:2]1[c:8][c:7][c:6][c:5][c:1]1-[#7:3]([H:10])[H:11]
10. 4-Nitrocatechol (C1=C(C=C(C(=C1)O)O)[N+](=O)[O-]) => 2-Hydroxy-1,4-benzoquinone (C1=CC(=O)C(=CC1=O)O)
11. p-Benzoquinone (C1=CC(=O)C=CC1=O) => Hydroquinone (C1=C(C=CC(=C1)O)O); rule bt0107-3557 SMIRKS [O:8]=[#6:1]-1-[#6:2]=[#6:3]-[#6:4](=[O:7])-[#6:5]=[#6:6]-1>>[#8:7]-[#6:4]1-[#6:3]=[#6:2]-[#6:1](-[#8:8])=[#6:6]-[#6:5]=1
12. 2-Hydroxy-1,4-benzoquinone (C1=CC(=O)C(=CC1=O)O) => p-Benzoquinone (C1=CC(=O)C=CC1=O)
13. Maleylacetate (C(=C/C(=O)[O-])/C(=O)CC(=O)[O-]) => 3-Oxoadipate (C(CC(=O)[O-])C(=O)CC(=O)[O-])
14. 4-Aminocatechol (C1=C(C=C(C(=C1)O)O)N) => 1,2,4-Benzenetriol (C1=C(C=C(C(=C1)O)O)O); rule bt0388-4159 SMIRKS [#7;AH2][c:1]1[c:4][c:5][c:6](-[$([O]([H])),$([N+](-[O-])=O):7])[c:8][c:9]1>>[#8]([H])-[c:1]1[c:4][c:5][c:6](-[$([O]([H])),$([N+](-[O-])=O):7])[c:8][c:9]1
15. Aminohydroquinone (C1=C(C=C(C(=C1)O)N)O) => 1,2,4-Benzenetriol (C1=C(C=C(C(=C1)O)O)O); rule bt0388-4159 SMIRKS [#7;AH2][c:1]1[c:4][c:5][c:6](-[$([O]([H])),$([N+](-[O-])=O):7])[c:8][c:9]1>>[#8]([H])-[c:1]1[c:4][c:5][c:6](-[$([O]([H])),$([N+](-[O-])=O):7])[c:8][c:9]1
16. Hydroquinone (C1=C(C=CC(=C1)O)O) => 1,2,4-Benzenetriol (C1=C(C=C(C(=C1)O)O)O); rule bt0014-4215 SMIRKS [H][c:1]1[c:8][#6,#7;a:7][c:6][c:5][c:4]1-[#8;!$([O;H1]c1cccc([O;H1])c1):9][H]>>[#8:9]([H])-[c:4]1[c:5][c:6][#6,#7;a:7][c:8][c:1]1-[#8]([H])
17. Hydroquinone (C1=C(C=CC(=C1)O)O) => cis,cis-4-Hydroxymuconic semialdehyde (C(=C/C(=O)[O-])/C(=C\C=O)/O)
18. 3-Oxoadipate (C(CC(=O)[O-])C(=O)CC(=O)[O-]) => 3-Oxoadipyl-CoA (CC(C)(COP(=O)(O)OP(=O)(O)OCC1C(C(C(N2C=NC3=C2N=CN=C3N)O1)O)OP(=O)(O)O)C(C(=O)NCCC(=O)NCCSC(=O)CC(=O)CCC(=O)[O-])O)
19. cis,cis-4-Hydroxymuconic semialdehyde (C(=C/C(=O)[O-])/C(=C\C=O)/O) => Maleylacetate (C(=C/C(=O)[O-])/C(=O)CC(=O)[O-])
20. 3-Oxoadipyl-CoA (CC(C)(COP(=O)(O)OP(=O)(O)OCC1C(C(C(N2C=NC3=C2N=CN=C3N)O1)O)OP(=O)(O)O)C(C(=O)NCCC(=O)NCCSC(=O)CC(=O)CCC(=O)[O-])O) => Acetyl-CoA (CC(=O)SCCNC(=O)CCNC(=O)C(C(C)(C)COP(=O)(O)OP(=O)(O)OCC1C(C(C(N2C=NC3=C2N=CN=C3N)O1)O)OP(=O)(O)O)O)

Pathway: Nitrophenol Family (an/aerobic) (enviPath, EAWAG-BBD).